# Zidovudine and lamivudine
KEGG drug D07507
Also called: Combivir (TN); Lamivudine zidovudine (TN)

[Properties]
  Component: Zidovudine, Lamivudine

[Efficacy]
  Antiviral

[Diseases]
  HIV-1 infection

[Targets]
  HIV-1 reverse transcriptase

[Pathways of the targets]
  Viral genome structure (ko03230)
  Viral replication (ko03240)
  Viral life cycle - HIV-1 (ko03250)

[Class]
  Antiviral
  DG01890  Nucleoside reverse transcriptase inhibitor (NRTI)
  DG03346  Zidovudine type antiviral
  DG03107  Anti-HIV agent

[Classification]
  Anatomical Therapeutic Chemical (ATC) classification > J ANTIINFECTIVES FOR SYSTEMIC USE > J05 ANTIVIRALS FOR SYSTEMIC USE > J05A DIRECT ACTING ANTIVIRALS > J05AR Antivirals for treatment of HIV infections, combinations > J05AR01 Zidovudine and lamivudine
  USP drug classification > Antivirals > Anti-HIV Combinations > Lamivudine/ Zidovudine
  Therapeutic category of drugs in Japan > 6  Agents against pathologic organisms and parasites > 62  Chemotherapeutics > 625  Antivirals > 6250  Antivirals
  Drug groups > Antiviral > DG01890  Nucleoside reverse transcriptase inhibitor (NRTI) > DG03346  Zidovudine type antiviral
  Drug groups > Antiviral > DG03107  Anti-HIV agent
  Drug classes > Antiviral > DG03107  Anti-HIV agent
  Antimicrobials > Antivirals > Genome replication inhibitor > HIV reverse transcriptase inhibitor
  New drug approvals in Europe [br08329.html] > European public assessment reports (EPAR) authorised medicine

[Comment]
  Therapeutic category: 6250
  ATC code: J05AR01
  Product: D07507<JP/US>

[Cross-references]
  PubChem: 51091831
  » Japanese version   » Back
